Information flow through the JNK network
Phosphorylation Networks Regulating JNK Activity in Diverse Genetic Backgrounds. Chris Bakal, et al. Science. ;322(5900):453-456. PMC2581798, F3

Information flow through the JNK network. Kinases with predicted substrates in the JNK signaling network are shown in various colors, and the corresponding phosphorylation sites are indicated with similarly colored boxes on the corresponding targets. Stacked boxes indicate instances where the same motif is predicted to be phosphorylated by multiple kinases. Colored lines indicate either that we have detected an epistatic interaction among kinases and substrates or that kinase and substrate have correlated scores across sensitized screens (). Curved arrows emanating from JNK represent instances for which we predict the existence of regulatory feedback in the JNK network. Additionally, we show components of the networks that we did not predict as either kinases or substrates, but that have well-characterized functional relations with particular components of the JNK phosphorylation network. For example, KSR (kinase suppressor of Ras), RAF (a family of serine-threonine protein kinases), and ERK are well-characterized components of the same pathway (). Unless predicted as a kinase by NetworKIN, JNK regulators are colored according to whether they were identified as JNK enhancers (blue) or JNK suppressors (red) in this study. AKT, FOS, and JUN were not isolated in this screen. All other JNK regulators are listed in the colored boxes and were grouped according to GO annotation (www.flybase.org). AMPK, adenosine monophosphate (AMP)–activated protein kinase. Numbers in parentheses correspond to the number of JNK regulators identified in this study that make up each group.

Text mining of the figure suggests these Homo sapiens genes: CDK2, CDC25C, CDK4, KLHL27, JUN, FOS, FER, RET, SMG1, PDK1, PINK1
